Phenylpropanoid biosynthesis in Glechoma hederacea (Ground-ivy)

Class: Aromatic compound metabolism

Member: Vanillin synthase, chloroplastic, gene VAN, UniProt A0A068CNX1, EC 4.1.2.65
  (E)-ferulate + H2O => vanillin + acetate [RHEA:76491] PMID:24941968
  4-O-beta-D-glucosyl-trans-ferulate + H2O => 4-O-beta-D-glucosyl-vanillin + acetate [RHEA:76503] PMID:24941968
  (E)-ferulate + H2O => 3-hydroxy-3-(4-hydroxy-3-methoxyphenyl)propanoate [RHEA:79427] PMID:24941968
  3-hydroxy-3-(4-hydroxy-3-methoxyphenyl)propanoate => vanillin + acetate [RHEA:79439] PMID:24941968
  4-O-beta-D-glucosyl-trans-ferulate + H2O => 3-hydroxy-3-(4-O-beta-D-glucosyl-3-methoxyphenyl)propanoate [RHEA:79443] PMID:24941968
  3-hydroxy-3-(4-O-beta-D-glucosyl-3-methoxyphenyl)propanoate => 4-O-beta-D-glucosyl-vanillin + acetate [RHEA:79447] PMID:24941968
  Location: Plastid, chloroplast
  Function: Involved in the biosynthesis of vanillin and derivative natural products (PubMed:24941968). Catalyzes the double carbon bond cleavage of ferulic acid to vanillin and of respective glucosides (PubMed:24941968).
  Evidence for the pathway: experimental (PMID:24941968)
